Caption: Schematic outline of the study detailing the synthesis of the main building block of the study, the fluorescent tricyclic cytosine analogue tCO triphosphate (7) and its use. Blue pathway: End-labeling of ssRNA sequences using a terminal deoxynucleotidyl transferase (TdT). Green pathway: Cell-free transcription into H2B:GFP mRNA, transfection into human cells, and live-cell imaging of both the GFP (translation product) and tCO (mRNA). Yellow pathway: Cell-free transcription into calmodulin-like3 RNA followed by cell-free translation into the CALML3 protein. Color code: tCO in red, GFP in green, native nucleosides in black or beige.
Paper: Stealth Fluorescence Labeling for Live Microscopy Imaging of mRNA Delivery. Tom Baladi, et al. J Am Chem Soc. 2021 Apr 14;143(14):5413-5424. PMC8154517, F1
Pathway figure: Stealth Fluorescence Labeling for Live Microscopy Imaging of mRNA Delivery
